CHAF1B (chromatin assembly factor 1, subunit B (p60))
Signalling relations curated in SPIKE. Organism: Homo sapiens.

- Member of: CHAF1 (complex); CAF-1 (complex)
- Upstream: ATR regulates (effect not stated) CHAF1B by phosphorylation. Stokes et al (Comb Lab) [Stokes 2007, PMID 18077418]
- Interacts with: CDK2 (IP) [PMID 16189514]; CCR4 (IP) [PMID 17452450]; ASF1B (Y2H) [PMID 17145710, 17353931]; H2BC15 (Y2H) [PMID 17145710]; KAT2B [PMID 9614144]; CDK1 (IP) [PMID 16189514]